MNXR194028: reaction in the MetaNetX namespace

Reaction: PMF (MNXM01) [side 1] + beta-L-Rha-(1->6)-beta-D-Glc-(1->6)-alpha-D-Glc-(1->4)-beta-GlcA-(1->2)-6-O-Ac-alpha-D-Man-(1->3)-beta-D-Glc-(1->4)-6-O-Ac-alpha-D-Glc-PP-Und (MNXM13297) [side 2] = PMF (MNXM01) [side 2] + beta-L-Rha-(1->6)-beta-D-Glc-(1->6)-alpha-D-Glc-(1->4)-beta-GlcA-(1->2)-6-O-Ac-alpha-D-Man-(1->3)-beta-D-Glc-(1->4)-6-O-Ac-alpha-D-Glc-PP-Und (MNXM13297) [side 1]
Mass and charge balanced. Transport between compartments.
Compounds:
- PMF (MNXM01; mnx:PMF), H, charge 1, SMILES [H+]
- beta-L-Rha-(1->6)-beta-D-Glc-(1->6)-alpha-D-Glc-(1->4)-beta-GlcA-(1->2)-6-O-Ac-alpha-D-Man-(1->3)-beta-D-Glc-(1->4)-6-O-Ac-alpha-D-Glc-PP-Und (MNXM13297; metacycM:CPD-12788), C101H161O44P2, charge -3, SMILES C/C=C(/C)CC/C=C(/C)CC/C=C(/C)CC/C=C(/C)CC/C=C(/C)CC/C=C(/C)CC/C=C(/C)CC/C=C(/C)CC/C=C(\C)CC/C=C(\C)CC/C=C(\C)COP(=O)([O-])OP(=O)([O-])O[C@H]1O[C@H](COC(C)=O)[C@@H](O[C@@H]2O[C@H](CO)[C@@H](O)[C@H](O[C@H]3O[C@H](COC(C)=O)[C@@H](O)[C@H](O)[C@@H]3O[C@@H]3O[C@H](C(=O)[O-])[C@@H](O[C@H]4O[C@H](CO[C@@H]5O[C@H](CO[C@@H]6O[C@@H](C)[C@H](O)[C@@H](O)[C@H]6O)[C@@H](O)[C@H](O)[C@H]5O)[C@@H](O)[C@H](O)[C@H]4O)[C@H](O)[C@H]3O)[C@H]2O)[C@H](O)[C@H]1O

The same reaction in each source database:
- MetaCyc TRANS-RXN-449: beta-L-Rha-(1->6)-beta-D-Glc-(1->6)-alpha-D-Glc-(1->4)-beta-GlcA-(1->2)-6-O-Ac-alpha-D-Man-(1->3)-beta-D-Glc-(1->4)-6-O-Ac-alpha-D-Glc-PP-Und [inside] + H+ [outside] => beta-L-Rha-(1->6)-beta-D-Glc-(1->6)-alpha-D-Glc-(1->4)-beta-GlcA-(1->2)-6-O-Ac-alpha-D-Man-(1->3)-beta-D-Glc-(1->4)-6-O-Ac-alpha-D-Glc-PP-Und [outside] + H+ [inside]
